One subsystem of Feist2007_EcMetabol_flux2 (BioModels MODEL3023641273), a genome-scale metabolic model of Escherichia coli: 10 reactions and 9 genes.

reaction | equation | compartment | EC | gene rule | PMID
phosphoribosylpyrophosphate synthetase | ATP + alpha D Ribose 5 phosphate <=> AMP + H + 5 Phospho alpha D ribose 1 diphosphate | cytosol | 2.7.6.1 | prs | -
ATP phosphoribosyltransferase | ATP + 5 Phospho alpha D ribose 1 diphosphate => Diphosphate + 1 5 Phosphoribosyl ATP | cytosol | 2.4.2.17 | hisG | -
phosphoribosyl ATP pyrophosphatase | H2O + 1 5 Phosphoribosyl ATP => H + Diphosphate + 1 5 Phosphoribosyl AMP | cytosol | 3.6.1.31 | hisI | -
phosphoribosyl AMP cyclohydrolase | H2O + 1 5 Phosphoribosyl AMP => 1 5 Phosphoribosyl 5 5 phosphoribosylamino methylideneaminoimidazole 4 carboxamide | cytosol | 3.5.4.19 | hisI | -
1 5 phosphoribosyl 5 5 phosphoribosylamino methylideneamino imidazole 4 carboxamide isomerase | 1 5 Phosphoribosyl 5 5 phosphoribosylamino methylideneaminoimidazole 4 carboxamide <=> 5 5 phospho 1 deoxyribulos 1 ylamino methylideneamino 1 5 phosphoribosyl imidazole 4 carboxamide | cytosol | 5.3.1.16 | hisA | -
Imidazole glycerol 3 phosphate synthase | L Glutamine + 5 5 phospho 1 deoxyribulos 1 ylamino methylideneamino 1 5 phosphoribosyl imidazole 4 carboxamide => 5 Amino 1 5 Phospho D ribosyl imidazole 4 carboxamide + D erythro 1 Imidazol 4 yl glycerol 3 phosphate + L Glutamate + H | cytosol | 2.4.2.-, 4.1.3.-, 4.3.2. | hisH and hisF | -
imidazoleglycerol phosphate dehydratase | D erythro 1 Imidazol 4 yl glycerol 3 phosphate => H2O + 3 Imidazol 4 yl 2 oxopropyl phosphate | cytosol | 4.2.1.19 | hisB | -
histidinol phosphate transaminase | L Glutamate + 3 Imidazol 4 yl 2 oxopropyl phosphate => 2 Oxoglutarate + L Histidinol phosphate | cytosol | 2.6.1.9 | hisC | -
histidinol phosphatase | H2O + L Histidinol phosphate => L Histidinol + Phosphate | cytosol | 3.1.3.15 | hisB | -
histidinol dehydrogenase | H2O + L Histidinol + 2 Nicotinamide adenine dinucleotide => 3 H + L Histidine + 2 Nicotinamide adenine dinucleotide reduced | cytosol | 1.1.1.23 | hisD | -

Genes: hisG, hisD, hisB, hisC, hisH, hisF, hisI, hisA, prs

Subsystem: Histidine Metabolism